IMP biosynthesis via de novo pathway in Nitratidesulfovibrio vulgaris (strain DP4) (Desulfovibrio vulgaris)

Class: Purine metabolism

Sub-pathway: N(2)-formyl-N(1)-(5-phospho-D-ribosyl)glycinamide from N(1)-(5-phospho-D-ribosyl)glycinamide (formate route)
Step 1 of 1: Formate-dependent phosphoribosylglycinamide formyltransferase, gene purT (Dvul_2246), UniProt A1VFP6, EC 6.3.1.21
  N(1)-(5-phospho-beta-D-ribosyl)glycinamide + formate + ATP => N(2)-formyl-N(1)-(5-phospho-beta-D-ribosyl)glycinamide + ADP + phosphate + H(+) [RHEA:24829]
  Function: Involved in the de novo purine biosynthesis. Catalyzes the transfer of formate to 5-phospho-ribosyl-glycinamide (GAR), producing 5-phospho-ribosyl-N-formylglycinamide (FGAR). Formate is provided by PurU via hydrolysis of 10-formyl-tetrahydrofolate.
  Evidence for the pathway: by sequence model
